MNXR142960: Ferric 2,3-dihydroxybenzoylserine exchange

Reaction: Ferric 2,3-dihydroxybenzoylserine [side 1] = Ferric 2,3-dihydroxybenzoylserine [side 2]
Mass and charge balanced. Transport between compartments.
Compounds:
- Ferric 2,3-dihydroxybenzoylserine (MNXM727045; biggM:fe3dhbzs), C10H10FeNO6, charge 1, SMILES O=C(NC(CO)C(=O)[O-])C1=C(O)C(O)=CC=C1.[Fe+2]

The same reaction in each source database:
- BiGG EX_fe3dhbzs_e (Ferric 2,3-dihydroxybenzoylserine exchange): Ferric 2,3-dihydroxybenzoylserine [model boundary] = Ferric 2,3-dihydroxybenzoylserine [extracellular]
